Gene set: ION_CHANNEL_FAMILIES_GLUTAMATE_RECEPTOR_(ATGLR)_FAMILY
Species: Arabidopsis thaliana
Database: PlantGSEA
Description: Ion Channel Families ,Glutamate Receptor (ATGLR) Family
Collection: other

Genes (20):
ATGLR1.2, GLR1.1, GLR1.3, GLR1.4, GLR2, GLR2.1, GLR2.2, GLR2.3, GLR2.4, GLR2.5, GLR2.6, GLR2.7, GLR2.8, GLR2.9, GLR3.3, GLR3.4, GLR3.5, GLR3.6, GLR5, GLUR2
